NikR regulon
Pelobacter propionicus DSM 2379, RegPrecise 3

Biological process: Nickel homeostasis
Effector: Nickel ion, (Ni2+)
Regulator family: NikR
Regulator locus tag: Ppro_2090
Regulog: NikR - Desulfuromonadales
Regulator type: Transcription factor
Regulation mode: repressor
Size: 3 genes in 1 operons
Method: comparative genomics reconstruction; positions are relative to the first gene's start codon

Regulated operons:
Operon nikMN-nikQ-nikO
  Site: ATGCTAC-(13)-GTGACAC at -43 (score 6)
  nikMN (Ppro_1805): Substrate-specific component NikM of nickel ECF transporter / Additional substrate-specific component NikN of nickel ECF transporter
  nikQ (Ppro_1806): Transmembrane component NikQ of energizing module of nickel ECF transporter
  nikO (Ppro_1807): ATPase component NikO of energizing module of nickel ECF transporter
